Automatic matches of the figure's words to Homo sapiens gene names (unchecked): BLNK, TFPT

Caption: Sphingolipid synthesis pathway. The pathway for sphingolipid biosynthesis in mammalian cells and the steps inhibited by the drugs used in this study are indicated.
Paper: Ceramide Accumulation Uncovers a Cycling Pathway for the cis-Golgi Network Marker, Infectious Bronchitis Virus M Protein . Michael Maceyka, et al. J Cell Biol. 1997 Dec 15;139(6):1411-1418. PMC2132625, Figure 1
Pathway figure: Sphingolipid synthesis pathway
